MNXR132097: inositol 2-dehydrogenase

Reaction: NADH + Unknown = trans-Cinnamyl-myo-inositol + NAD(+)
Not balanced or not checked.
Compounds:
- NADH (MNXM10; chebi:57945), C21H27N7O14P2, charge -2, SMILES NC(=O)C1=CN([C@@H]2O[C@H](COP(=O)([O-])OP(=O)([O-])OC[C@H]3O[C@@H](N4C=NC5=C4N=CN=C5N)[C@H](O)[C@@H]3O)[C@@H](O)[C@H]2O)C=CC1
- Unknown (MNXM1104963; sabiorkM:7)
- trans-Cinnamyl-myo-inositol (MNXM169285; sabiorkM:28908)
- NAD(+) (MNXM8; chebi:57540), C21H26N7O14P2, charge -1, SMILES NC(=O)C1=CC=C[N+]([C@@H]2O[C@H](COP(=O)([O-])OP(=O)([O-])OC[C@H]3O[C@@H](N4C=NC5=C4N=CN=C5N)[C@H](O)[C@@H]3O)[C@@H](O)[C@H]2O)=C1
EC numbers: 1.1.1.18 (inositol 2-dehydrogenase)

The same reaction in each source database:
- SABIO-RK 13515: NAD+ + trans-Cinnamyl-myo-inositol = Unknown + NADH + H+
